GDP-alpha-D-mannose biosynthesis in Xenopus laevis (African clawed frog)

Class: Nucleotide-sugar biosynthesis

Sub-pathway: GDP-alpha-D-mannose from alpha-D-mannose 1-phosphate (GTP route)
Step 1 of 1: Mannose-1-phosphate guanyltransferase alpha-A, gene gmppa-a, UniProt Q6DKE9, EC 2.7.7.13
  alpha-D-mannose 1-phosphate + GTP + H(+) = GDP-alpha-D-mannose + diphosphate [RHEA:15229]
Step 1 of 1: Mannose-1-phosphate guanyltransferase alpha-B, gene gmppa-b, UniProt Q66KG5, EC 2.7.7.13
  alpha-D-mannose 1-phosphate + GTP + H(+) = GDP-alpha-D-mannose + diphosphate [RHEA:15229]
Step 1 of 1: Mannose-1-phosphate guanyltransferase beta-A, gene gmppb-a, UniProt Q68EY9, EC 2.7.7.13
  alpha-D-mannose 1-phosphate + GTP + H(+) = GDP-alpha-D-mannose + diphosphate [RHEA:15229]
Step 1 of 1: Mannose-1-phosphate guanyltransferase beta-B, gene gmppb-b, UniProt A2VD83, EC 2.7.7.13
  alpha-D-mannose 1-phosphate + GTP + H(+) = GDP-alpha-D-mannose + diphosphate [RHEA:15229]
  Function: Catalyzes the formation of GDP-mannose, an essential precursor of glycan moieties of glycoproteins and glycolipids.
  Evidence for the pathway: by similarity
